MNXR97237: Myristicoyl CoA desaturase n C140CoA n C141CoA

Reaction: tetradecanoyl-CoA + H(+) + O2 + NADPH = a tetradecenoyl-CoA (n-C14:1CoA) + NADP(+) + 2 H2O
Mass and charge balanced.
Compounds:
- tetradecanoyl-CoA (MNXM1104283; chebi:57385), C35H58N7O17P3S, charge -4, SMILES CCCCCCCCCCCCCC(=O)SCCNC(=O)CCNC(=O)[C@H](O)C(C)(C)COP(=O)([O-])OP(=O)([O-])OC[C@H]1O[C@@H](N2C=NC3=C2N=CN=C3N)[C@H](O)[C@@H]1OP(=O)([O-])[O-]
- H(+) (MNXM1; mnx:PROTON), H, charge 1, SMILES [H+]
- O2 (MNXM735438; chebi:15379), O2, charge 0, SMILES O=O
- NADPH (MNXM738702; chebi:57783), C21H26N7O17P3, charge -4, SMILES NC(=O)C1=CN([C@@H]2O[C@H](COP(=O)([O-])OP(=O)([O-])OC[C@H]3O[C@@H](N4C=NC5=C4N=CN=C5N)[C@H](OP(=O)([O-])[O-])[C@@H]3O)[C@@H](O)[C@H]2O)C=CC1
- a tetradecenoyl-CoA (n-C14:1CoA) (MNXM2290; metacycM:CPD0-2228), C35H56N7O17P3S, charge -4, SMILES CCCCCCC=CCCCCCC(=O)SCCNC(=O)CCNC(=O)[C@H](O)C(C)(C)COP(=O)([O-])OP(=O)([O-])OC[C@H]1O[C@@H](N2C=NC3=C2N=CN=C3N)[C@H](O)[C@@H]1OP(=O)([O-])[O-]
- NADP(+) (MNXM5; chebi:58349), C21H25N7O17P3, charge -3, SMILES NC(=O)C1=CC=C[N+]([C@@H]2O[C@H](COP(=O)([O-])OP(=O)([O-])OC[C@H]3O[C@@H](N4C=NC5=C4N=CN=C5N)[C@H](OP(=O)([O-])[O-])[C@@H]3O)[C@@H](O)[C@H]2O)=C1
- H2O (WATER; mnx:WATER), H2O, charge 0, SMILES [H]O[H]
EC numbers: 1.14.19.1 (stearoyl-CoA 9-desaturase)

The same reaction in each source database:
- BiGG DESAT14 (Myristicoyl CoA desaturase n C140CoA n C141CoA): 2 H2O H2O + Nicotinamide adenine dinucleotide phosphate + Tetradecenoyl-CoA (n-C14:1CoA) = H+ + Nicotinamide adenine dinucleotide phosphate - reduced + O2 O2 + Tetradecanoyl-CoA (n-C14:0CoA)
